MNXR121481: reaction in the MetaNetX namespace

Reaction: 2-[(2'-methylsulfanyl)pentyl]maleate + 2 H(+) + H2O = 3-(5'-Methylthio)pentylmalic acid
Mass and charge balanced.

The same reaction in each source database:
- MetaCyc RXN-18189: 2-[(2'-methylsulfanyl)pentyl]maleate + H2O <=> 3-[(5'-methylsulfanyl)pentyl]malate
- ModelSEED rxn40894: H2O + 2-[(2'-methylsulfanyl)pentyl]maleate = 3-(5'-Methylthio)pentylmalate
